MNXR203012: reaction in the MetaNetX namespace

Reaction: 2 Fe(II)-[cytochrome c] (MNXM1090057) + octanoate (MNXM750) = 2 Fe(III)-[cytochrome c] (MNXM1090881) + octanal (MNXM2705) + H2O (WATER)
Not balanced or not checked.
Compounds:
- Fe(II)-[cytochrome c] (MNXM1090057; rheaG:10350)
- octanoate (MNXM750; chebi:25646), C8H15O2, charge -1, SMILES CCCCCCCC(=O)[O-]
- Fe(III)-[cytochrome c] (MNXM1090881; rheaG:14399)
- octanal (MNXM2705; chebi:17935), C8H16O, charge 0, SMILES CCCCCCCC=O
- H2O (WATER; mnx:WATER), H2O, charge 0, SMILES [H]O[H]

The same reaction in each source database:
- Rhea 79355: octanal + 2 Fe(III)-[cytochrome c] + H2O = octanoate + 2 Fe(II)-[cytochrome c] + 3 H(+)
